NECAP1: pathway-derived functional interactions
Reactome functional interaction network. Organism: Homo sapiens.

- NECAP1 is acted on by [activation] ARF6, ARFGAP1.
- NECAP1 is functionally linked, without direction, to [same complex, shared input] AAK1, ACTR2, ACTR3, ADRB2, AGFG1, AMPH, AP2A1, AP2A2, AP2B1, AP2M1, AP2S1, APOB, AREG, ARPC1A, ARPC2, ARPC3, ARPC4, ARPC5, ARRB1, ARRB2, AVP, AVPR2, BIN1, BTC, CBL, CD3D, CD3G, CD4, CFTR, CHRM2, CLTA, CLTB, CLTC, CLTCL1, CTTN, DAB2, DNAJC6, DNM2, DVL2, EGF, EGFR, EPGN, EPS15L1, EREG, FCHO1, FCHO2, FNBP1, FNBP1L, FZD4, GAK, GAPVD1, GRB2, HBEGF, HGS, HIP1, HIP1R, HSPA8, IGF2R, IL7R, ITSN1, KIAA0319, LDLR, LDLRAP1, LRP2, M6PR, OCRL, PACSIN2, PICALM, PIK3C2A, RAB5A, REPS1, REPS2, RPS27A, SCARB2, SGIP1, SH3GL2, SH3KBP1, SLC18A3, SLC2A8, SNX9, STAM, STAM2, STON2, SYNJ1, SYNJ2, SYT1, SYT2, SYT9, TF, TFRC, TGFA, TGOLN2, TRIP10, UBA52, UBB, UBC, VAMP2, VAMP3, VAMP4, VAMP7, VAMP8, WASL, WNT5A.
- NECAP1 is inhibited by (-) [inhibition, same complex, shared input] EPN1, EPN2, EPS15.
- NECAP1 is inhibited by (-) [inhibition] UBQLN2.